MNXR171097: reaction in the MetaNetX namespace

Reaction: L-arginyl-[protein] (MNXM1090164) + 2 formaldehyde (MNXM1364673) + 2 CO2 (MNXM13) + 2 succinate (MNXM25) = N(omega),N(omega)'-dimethyl-L-arginyl-[protein] (MNXM1090409) + 2 2-oxoglutarate (MNXM1368744) + 2 O2 (MNXM735438)
Not balanced or not checked.
Compounds:
- L-arginyl-[protein] (MNXM1090164; rheaG:10532)
- formaldehyde (MNXM1364673; chebi:16842), CH2O, charge 0, SMILES [H]C([H])=O
- CO2 (MNXM13; chebi:16526), CO2, charge 0, SMILES O=C=O
- succinate (MNXM25; chebi:30031), C4H4O4, charge -2, SMILES O=C([O-])CCC(=O)[O-]
- N(omega),N(omega)'-dimethyl-L-arginyl-[protein] (MNXM1090409; rheaG:11992)
- 2-oxoglutarate (MNXM1368744; chebi:16810), C5H4O5, charge -2, SMILES O=C([O-])CCC(=O)C(=O)[O-]
- O2 (MNXM735438; chebi:15379), O2, charge 0, SMILES O=O

The same reaction in each source database:
- Rhea 58348: N(omega),N(omega)'-dimethyl-L-arginyl-[protein] + 2 2-oxoglutarate + 2 O2 = L-arginyl-[protein] + 2 formaldehyde + 2 succinate + 2 CO2
